DUMP biosynthesis in Sinorhizobium medicae (strain WSM419) (Ensifer medicae)

Class: Pyrimidine metabolism

Sub-pathway: dUMP from dCTP (dUTP route)
Step 2 of 2: Deoxyuridine 5'-triphosphate nucleotidohydrolase, gene dut (Smed_3554), UniProt A6UFD9, EC 3.6.1.23
  dUTP + H2O = dUMP + diphosphate + H(+) [RHEA:10248]
  Cofactors: Mg(2+)
  Evidence for the pathway: by sequence model
